Text mining of the figure suggests these Mus musculus genes: ras, Raf1, Mapk14, Tfam

Caption: Several major signalling pathways are modulated by changes in PQQ dietary status. Given the broad range of responses, PQQ is proposed to bind to a cell surface receptor that triggers responses from one or more transducers. The JAK/STAT3 pathway is highlighted, because STAT3 is up-regulated and influences the expression of a variety of genes that play key roles in cellular processes such as cell proliferation, differentiation and apoptosis. The link to AMPK is based in part on the down-regulation of NPY. Cross-talk between Raf-1 and STAT3 is inferred (broken arrow), because of the known inter-relationships between MAPK/ERK signalling and STAT3, and the up-regulation of c-Fos, Raf-1 and Ras following exposure to either dietary or pharmacological levels of PQQ. The MAPK p58 family (e.g., MAPKKK12 and MAPK14) is also involved. The combination of the two cell signalling pathways can lead to the up-regulation or activation of PGC-1α, PPARα (peroxisome-proliferator-activated receptor α) and CREB as end products.
Paper: Identification of transcriptional networks responding to pyrroloquinoline quinone dietary supplementation and their influence on thioredoxin expression, and the JAK/STAT and MAPK pathways. Eskouhie Tchaparian, et al. Biochem J. 2010 Aug 1;429(Pt 3):515-526. PMC2907713, Figure 5
Pathway figure: Identification of transcriptional networks responding to pyrroloquinoline quinone dietary supplementation and their influence on thioredoxin expression, and the JAK/STAT and MAPK pathways
